Left side:
- a 2'-O-methyladenosine in U2 snRNA: GENERIC:16150; reactive part 2'-O-methyladenosine 5'-phosphate residue (CHEBI:74477)
- S-adenosyl-L-methionine [S-adenosyl-L-methionine zwitterion]: CHEBI:59789; formula C15H23N6O5S, charge 1; SMILES C[S+](CC[C@H]([NH3+])C(=O)[O-])C[C@H]1O[C@@H](n2cnc3c(N)ncnc32)[C@H](O)[C@@H]1O
Right side:
- an N(6)-methyl-2'-O-methyladenosine in U2 snRNA: GENERIC:16151; reactive part N(6)-methyl-2'-O-methyladenosine monophosphate residue (CHEBI:145853)
- S-adenosyl-L-homocysteine [S-adenosyl-L-homocysteine zwitterion]: CHEBI:57856; formula C14H20N6O5S, charge 0; SMILES Nc1ncnc2c1ncn2[C@@H]1O[C@H](CSCC[C@H]([NH3+])C(=O)[O-])[C@@H](O)[C@H]1O
- H(+) [hydron]: CHEBI:15378; formula H, charge 1; SMILES [H+]
Reaction SMILES (left to right): *O[C@H]1[C@@H](OC)[C@H](N2C=NC3=C2N=CN=C3N)O[C@@H]1COP(*)(=O)[O-].C[S+](CC[C@H]([NH3+])C(=O)[O-])C[C@H]1O[C@@H](N2C=NC3=C2N=CN=C3N)[C@H](O)[C@@H]1O>>*O[C@H]1[C@@H](OC)[C@H](N2C=NC3=C(NC)N=CN=C32)O[C@@H]1COP(*)(=O)[O-].NC1=NC=NC2=C1N=CN2[C@@H]1O[C@H](CSCC[C@H]([NH3+])C(=O)[O-])[C@@H](O)[C@H]1O.[H+]
Status: approved, chemically balanced.

Enzymes curated in Swiss-Prot (2 proteins, 2 organisms):
- Homo sapiens (Human): METTL4, N(6)-adenine-specific methyltransferase METTL4 (Q8N3J2; physiological direction left-to-right; experimental; PMID:31913360)
- Mus musculus (Mouse): Mettl4, N(6)-adenine-specific methyltransferase METTL4 (Q3U034; physiological direction left-to-right; by similarity)

Literature: PMID:31913360

These participants make up RHEA:62672: a 2'-O-methyladenosine in U2 snRNA + S-adenosyl-L-methionine = an N(6)-methyl-2'-O-methyladenosine in U2 snRNA + S-adenosyl-L-homocysteine + H(+)
Gene Ontology function: GO:0106347 U2 snRNA (2'-O-methyladenosine-N6)-methyltransferase activity
